# hsa-miR-3605-5p

Organism: Homo sapiens
Source: DIANA-TarBase

Experimentally supported targets (94):
ERAP1, KSR2, PATL1, SEC24D, ZNF384, AMY1C, SLC18A2, ZNF721, NKTR, KDM3A, YWHAG, EAF1, GGA3, CBL, SORBS2, CD44, YEATS2, HIPK2, SOCS4, TIAM2, AHNAK, PRRG4, KCNK5, PUDP, SLC35C1,
RSF1, GATC, MIDEAS, GID8, ZNF431, MAGED2, SYNCRIP, AIP, SEC16A, ZNF253, SSRP1, PLCH2, RNASEH2C, IKZF2, MRPS27, ARID5B, HAPSTR1, RAB3GAP1, NUDCD2, ABHD2, KANK1, RANGAP1, PATJ, CRADD, CCND2,
BRSK1, ATP6V1A, ATP9A, UNC80, CRTC2, CELF1, SLC4A4, KL, NCOR2, CCDC61, MIA3, ZMPSTE24, ARHGEF12, CAPZB, TACC1, MIPEP, HMBOX1, TENT5C, LPCAT1, NFATC2IP, CNOT3, CERS2, BCL2L11, KREMEN1, PTPRE,
NUAK1, PPRC1, GOLGA3, ADAM10, SF3A3, ARHGAP1, ALDH9A1, KCNMA1, FBXW2, CYFIP2, DDR1, RNF216, FAM20A, UBA6, TXLNG, NRROS, ZNF71, PTCH1, GM2A
